Pathway: dUMP biosynthesis
Organism: Streptomyces coelicolor (strain ATCC BAA-471 / A3(2) / M145)

Class: Pyrimidine metabolism

Sub-pathway: dUMP from dCTP
Step 1 of 1: dCTP deaminase, dUMP-forming, gene dcd (SCO3678), UniProt Q9X8W0, EC 3.5.4.30
  dCTP + 2 H2O = dUMP + NH4(+) + diphosphate [RHEA:19205]
  Function: Bifunctional enzyme that catalyzes both the deamination of dCTP to dUTP and the hydrolysis of dUTP to dUMP without releasing the toxic dUTP intermediate.
  Evidence for the pathway: by sequence model

Sub-pathway: dUMP from dCTP (dUTP route)
Step 2 of 2: Deoxyuridine 5'-triphosphate nucleotidohydrolase, gene dut (SCO5868), UniProt O54134, EC 3.6.1.23
  dUTP + H2O = dUMP + diphosphate + H(+) [RHEA:10248]
  Cofactors: Mg(2+)
  Evidence for the pathway: by sequence model
